# APOBEC1, apolipoprotein B mRNA editing enzyme, catalytic polypeptide 1 (Homo sapiens)

Lipid-related gene in the LIPID MAPS Proteome Database (LMP001213). Gene ID 339. UniProt P41238.

Synonyms: APOBEC-1; BEDP; CDAR1; HEPR
Map Location: 12p13.1
EC Number: 3.5.4.-
Summary: This gene encodes a member of the cytidine deaminase enzyme family. The encoded protein forms a multiple-protein editing holoenzyme with APOBEC1 complementation factor (ACF) and APOBEC1 stimulating protein (ASP). This holoenzyme is involved in the editing of C-to-U nucleotide bases in apolipoprotein B and neurofibromatosis-1 mRNAs. [provided by RefSeq, Jul 2008]
Cofactor: Name=Zn(2+); Xref=ChEBI
Function: Catalytic component of the apolipoprotein B mRNA editing enzyme complex which is responsible for the postranscriptional editing of a CAA codon for Gln to a UAA codon for stop in the APOB mRNA. Also involved in CGA (Arg) to UGA (Stop) editing in the NF1 mRNA. May also play a role in the epigenetic regulation of gene expression by participating in DNA demethylation.
Similarity: Belongs to the cytidine and deoxycytidylate deaminase family.
Subcellular Location: Cytoplasm .
Subunit: Homodimer. Part of the apolipoprotein B mRNA editing complex with A1CF. Found in a complex with CELF2/CUGBP2 and A1CF. Interacts with HNRPAB and SYNCRIP. {ECO
Tissue Specificity: Expressed exclusively in the small intestine.
Reactome pathways: Formation of the Editosome; Gene Expression; mRNA Editing; mRNA Editing: C to U Conversion
GO function: AU-rich element binding (IEA); RNA binding (TAS); cytidine deaminase activity (TAS); zinc ion binding (TAS)
GO process: DNA demethylation (ISS); RNA processing (TAS); cellular response to insulin stimulus (IEA); cytidine deamination (TAS); cytidine to uridine editing (TAS); defense response to virus (IEA); gene expression (TAS); lipid metabolic process (TAS); lipoprotein biosynthetic process (IEA); lipoprotein transport (IEA); mRNA modification (TAS); mRNA processing (IEA); mRNA stabilization (IEA); negative regulation of methylation-dependent chromatin silencing (ISS); regulation of cell proliferation (IEA); response to calcium ion (IEA); response to drug (IEA); response to ethanol (IEA); response to gamma radiation (IEA); response to osmotic stress (IEA); response to zinc ion (IEA)
GO component: cytoplasm (IDA); nucleoplasm (TAS)
Domains: APOBEC-like, N-terminal; APOBEC/CMP deaminase, zinc-binding; Cytidine_deaminase-like